6-chloro-2,3,4,9-tetrahydro-1H-carbazole-1-carboxamide
Mus musculus, Comparative Toxicogenomics Database, MeSH C550547

6-chloro-2,3,4,9-tetrahydro-1H-carbazole-1-carboxamide results in increased acetylation of protein:
- Bmal1 (PMID 31768571)
- Trp53 (PMID 21593185)

6-chloro-2,3,4,9-tetrahydro-1H-carbazole-1-carboxamide results in decreased activity of protein:
- Sirt1 (PMID 29990529)

6-chloro-2,3,4,9-tetrahydro-1H-carbazole-1-carboxamide results in decreased expression of mRNA:
- Sirt1 (PMID 32017914)

6-chloro-2,3,4,9-tetrahydro-1H-carbazole-1-carboxamide results in decreased expression of protein:
- Sirt1 (PMID 32017914)

Interactions in context:
- 6-chloro-2,3,4,9-tetrahydro-1H-carbazole-1-carboxamide inhibits the reaction [Niacin inhibits the reaction [ferric ammonium citrate results in increased expression of ACP5 protein]] (PMID 38081572)
- 6-chloro-2,3,4,9-tetrahydro-1H-carbazole-1-carboxamide inhibits the reaction [Resveratrol inhibits the reaction [Doxorubicin results in decreased phosphorylation of AKT1 protein]] (PMID 26450947)
- 6-chloro-2,3,4,9-tetrahydro-1H-carbazole-1-carboxamide inhibits the reaction [Resveratrol inhibits the reaction [Cisplatin affects the localization of BAX protein]] (PMID 21593185)
- 6-chloro-2,3,4,9-tetrahydro-1H-carbazole-1-carboxamide inhibits the reaction [Resveratrol inhibits the reaction [Doxorubicin results in increased expression of BAX protein]] (PMID 25665036, 26450947)
- 6-chloro-2,3,4,9-tetrahydro-1H-carbazole-1-carboxamide inhibits the reaction [Resveratrol inhibits the reaction [Cisplatin results in increased expression of BBC3 protein]] (PMID 21593185)
- pifithrin inhibits the reaction [6-chloro-2,3,4,9-tetrahydro-1H-carbazole-1-carboxamide inhibits the reaction [Resveratrol inhibits the reaction [Cisplatin results in increased expression of BBC3 protein]]] (PMID 21593185)
- 6-chloro-2,3,4,9-tetrahydro-1H-carbazole-1-carboxamide inhibits the reaction [Resveratrol inhibits the reaction [Cisplatin results in decreased expression of BCL2L1]] (PMID 21593185)
- pifithrin inhibits the reaction [6-chloro-2,3,4,9-tetrahydro-1H-carbazole-1-carboxamide inhibits the reaction [Resveratrol inhibits the reaction [Cisplatin results in decreased expression of BCL2L1]]] (PMID 21593185)
- 6-chloro-2,3,4,9-tetrahydro-1H-carbazole-1-carboxamide inhibits the reaction [forsythoside B results in decreased expression of CASP1 protein] (PMID 38471628)
- [6-chloro-2,3,4,9-tetrahydro-1H-carbazole-1-carboxamide results in decreased activity of SIRT1 protein] which results in increased cleavage of and results in increased activity of CASP1 protein (PMID 20370652)
- 6-chloro-2,3,4,9-tetrahydro-1H-carbazole-1-carboxamide inhibits the reaction [catalpol inhibits the reaction [Lipopolysaccharides results in increased cleavage of CASP3 protein]] (PMID 37436358)
- 6-chloro-2,3,4,9-tetrahydro-1H-carbazole-1-carboxamide inhibits the reaction [Resveratrol inhibits the reaction [Cisplatin results in increased cleavage of and results in increased activity of CASP3 protein]] (PMID 21593185)
- 6-chloro-2,3,4,9-tetrahydro-1H-carbazole-1-carboxamide inhibits the reaction [Resveratrol inhibits the reaction [Doxorubicin results in increased activity of CASP3 protein]] (PMID 25665036, 26450947)
- [6-chloro-2,3,4,9-tetrahydro-1H-carbazole-1-carboxamide results in decreased activity of SIRT1 protein] which results in increased cleavage of and results in increased activity of CASP3 protein (PMID 20370652)
- pifithrin inhibits the reaction [6-chloro-2,3,4,9-tetrahydro-1H-carbazole-1-carboxamide inhibits the reaction [Resveratrol inhibits the reaction [Cisplatin results in increased cleavage of and results in increased activity of CASP3 protein]]] (PMID 21593185)
- 6-chloro-2,3,4,9-tetrahydro-1H-carbazole-1-carboxamide inhibits the reaction [catalpol inhibits the reaction [Lipopolysaccharides results in increased expression of CST3 protein]] (PMID 37436358)
- 6-chloro-2,3,4,9-tetrahydro-1H-carbazole-1-carboxamide inhibits the reaction [Resveratrol results in increased expression of CYP26A1 mRNA] (PMID 29990529)
- 6-chloro-2,3,4,9-tetrahydro-1H-carbazole-1-carboxamide inhibits the reaction [Resveratrol inhibits the reaction [manganese chloride promotes the reaction [PPARGC1A protein binds to DNM1L promoter]]] (PMID 34738708)
- 6-chloro-2,3,4,9-tetrahydro-1H-carbazole-1-carboxamide inhibits the reaction [Resveratrol inhibits the reaction [manganese chloride results in increased expression of DNM1L mRNA]] (PMID 34738708)
- 6-chloro-2,3,4,9-tetrahydro-1H-carbazole-1-carboxamide inhibits the reaction [Resveratrol inhibits the reaction [manganese chloride results in increased expression of DNM1L protein]] (PMID 34738708)
- 6-chloro-2,3,4,9-tetrahydro-1H-carbazole-1-carboxamide inhibits the reaction [Resveratrol inhibits the reaction [Doxorubicin results in increased expression of EP300 protein]] (PMID 25665036)
- 6-chloro-2,3,4,9-tetrahydro-1H-carbazole-1-carboxamide inhibits the reaction [Resveratrol inhibits the reaction [Doxorubicin results in increased acetylation of FOXO1 protein]] (PMID 25665036)
- 6-chloro-2,3,4,9-tetrahydro-1H-carbazole-1-carboxamide inhibits the reaction [[Resveratrol results in increased activity of SIRT1 protein] which results in increased phosphorylation of and results in decreased activity of FOXO3 protein] (PMID 20370652)
- [6-chloro-2,3,4,9-tetrahydro-1H-carbazole-1-carboxamide results in decreased activity of SIRT1 protein] which results in increased localization of FOXO3 protein (PMID 20370652)
- 6-chloro-2,3,4,9-tetrahydro-1H-carbazole-1-carboxamide inhibits the reaction [corynoline inhibits the reaction [Zearalenone results in increased activity of GPT protein]] (PMID 36161741)
- 6-chloro-2,3,4,9-tetrahydro-1H-carbazole-1-carboxamide inhibits the reaction [forsythoside B results in decreased expression of GSDMD protein] (PMID 38471628)
- 6-chloro-2,3,4,9-tetrahydro-1H-carbazole-1-carboxamide inhibits the reaction [catalpol inhibits the reaction [Lipopolysaccharides results in increased expression of HAVCR1 protein]] (PMID 37436358)
- 6-chloro-2,3,4,9-tetrahydro-1H-carbazole-1-carboxamide inhibits the reaction [Resveratrol inhibits the reaction [Cisplatin results in increased expression of HAVCR1 protein]] (PMID 21593185)
- 6-chloro-2,3,4,9-tetrahydro-1H-carbazole-1-carboxamide inhibits the reaction [catalpol inhibits the reaction [Lipopolysaccharides results in decreased expression of HMOX1 protein]] (PMID 37436358)
- 6-chloro-2,3,4,9-tetrahydro-1H-carbazole-1-carboxamide inhibits the reaction [corynoline promotes the reaction [Zearalenone results in increased expression of HMOX1 protein]] (PMID 36161741)
- 6-chloro-2,3,4,9-tetrahydro-1H-carbazole-1-carboxamide inhibits the reaction [corynoline inhibits the reaction [Zearalenone results in increased expression of IL1B protein]] (PMID 36161741)
- 6-chloro-2,3,4,9-tetrahydro-1H-carbazole-1-carboxamide inhibits the reaction [forsythoside B results in decreased expression of IL1B protein] (PMID 38471628)
- 6-chloro-2,3,4,9-tetrahydro-1H-carbazole-1-carboxamide inhibits the reaction [catalpol inhibits the reaction [Lipopolysaccharides results in increased expression of IL6 protein]] (PMID 37436358)
- 6-chloro-2,3,4,9-tetrahydro-1H-carbazole-1-carboxamide inhibits the reaction [Resveratrol inhibits the reaction [manganese chloride results in decreased expression of MFN2 protein]] (PMID 34738708)
- 6-chloro-2,3,4,9-tetrahydro-1H-carbazole-1-carboxamide inhibits the reaction [corynoline inhibits the reaction [Zearalenone results in increased activity of MPO protein]] (PMID 36161741)
- 6-chloro-2,3,4,9-tetrahydro-1H-carbazole-1-carboxamide inhibits the reaction [catalpol inhibits the reaction [Lipopolysaccharides results in decreased expression of NFE2L2 protein]] (PMID 37436358)
- 6-chloro-2,3,4,9-tetrahydro-1H-carbazole-1-carboxamide inhibits the reaction [corynoline promotes the reaction [Zearalenone results in increased expression of NFE2L2 protein]] (PMID 36161741)
- 6-chloro-2,3,4,9-tetrahydro-1H-carbazole-1-carboxamide inhibits the reaction [corynoline inhibits the reaction [Zearalenone results in increased phosphorylation of NFKBIA protein]] (PMID 36161741)
- 6-chloro-2,3,4,9-tetrahydro-1H-carbazole-1-carboxamide inhibits the reaction [forsythoside B results in decreased expression of NLRP3 protein] (PMID 38471628)
- 6-chloro-2,3,4,9-tetrahydro-1H-carbazole-1-carboxamide inhibits the reaction [Resveratrol inhibits the reaction [manganese chloride results in decreased expression of OPA1 protein]] (PMID 34738708)
- 6-chloro-2,3,4,9-tetrahydro-1H-carbazole-1-carboxamide inhibits the reaction [Resveratrol inhibits the reaction [Doxorubicin results in increased expression of PDK4 protein]] (PMID 26450947)
- 6-chloro-2,3,4,9-tetrahydro-1H-carbazole-1-carboxamide inhibits the reaction [Resveratrol inhibits the reaction [Doxorubicin results in decreased expression of PDPK1 protein]] (PMID 26450947)
- 6-chloro-2,3,4,9-tetrahydro-1H-carbazole-1-carboxamide inhibits the reaction [Resveratrol inhibits the reaction [manganese chloride results in increased acetylation of PPARGC1A protein]] (PMID 34738708)
- 6-chloro-2,3,4,9-tetrahydro-1H-carbazole-1-carboxamide inhibits the reaction [corynoline inhibits the reaction [Zearalenone results in increased phosphorylation of RELA protein]] (PMID 36161741)
- 6-chloro-2,3,4,9-tetrahydro-1H-carbazole-1-carboxamide inhibits the reaction [forsythoside B results in decreased phosphorylation of RELA protein] (PMID 38471628)
- 6-chloro-2,3,4,9-tetrahydro-1H-carbazole-1-carboxamide inhibits the reaction [Triiodothyronine results in decreased phosphorylation of RPS6KB1 protein] (PMID 30209975)
- 6-chloro-2,3,4,9-tetrahydro-1H-carbazole-1-carboxamide inhibits the reaction [Niacin inhibits the reaction [ferric ammonium citrate results in decreased expression of RUNX2 protein]] (PMID 38081572)
- 6-chloro-2,3,4,9-tetrahydro-1H-carbazole-1-carboxamide inhibits the reaction [catalpol inhibits the reaction [Lipopolysaccharides results in decreased expression of SIRT1 protein]] (PMID 37436358)
- 6-chloro-2,3,4,9-tetrahydro-1H-carbazole-1-carboxamide inhibits the reaction [corynoline inhibits the reaction [Zearalenone results in decreased expression of SIRT1 protein]] (PMID 36161741)
- 6-chloro-2,3,4,9-tetrahydro-1H-carbazole-1-carboxamide inhibits the reaction [forsythoside B results in increased expression of SIRT1 protein] (PMID 38471628)
- 6-chloro-2,3,4,9-tetrahydro-1H-carbazole-1-carboxamide inhibits the reaction [Niacin inhibits the reaction [ferric ammonium citrate results in decreased expression of SIRT1 protein]] (PMID 38081572)
- 6-chloro-2,3,4,9-tetrahydro-1H-carbazole-1-carboxamide inhibits the reaction [Resveratrol inhibits the reaction [Doxorubicin results in decreased activity of SIRT1 protein]] (PMID 25665036, 26450947)
- 6-chloro-2,3,4,9-tetrahydro-1H-carbazole-1-carboxamide inhibits the reaction [Resveratrol inhibits the reaction [manganese chloride results in decreased expression of SIRT1 mRNA]] (PMID 34738708)
- 6-chloro-2,3,4,9-tetrahydro-1H-carbazole-1-carboxamide inhibits the reaction [Resveratrol inhibits the reaction [manganese chloride results in decreased expression of SIRT1 protein]] (PMID 34738708)
- 6-chloro-2,3,4,9-tetrahydro-1H-carbazole-1-carboxamide inhibits the reaction [Taurine results in increased expression of SIRT1 mRNA] (PMID 32017914)
- 6-chloro-2,3,4,9-tetrahydro-1H-carbazole-1-carboxamide inhibits the reaction [Taurine results in increased expression of SIRT1 protein] (PMID 32017914)
- [6-chloro-2,3,4,9-tetrahydro-1H-carbazole-1-carboxamide results in decreased activity of SIRT1 protein] which results in decreased susceptibility to Resveratrol (PMID 23124026)
- [6-chloro-2,3,4,9-tetrahydro-1H-carbazole-1-carboxamide results in decreased activity of SIRT1 protein] which results in increased susceptibility to Glucose (PMID 20370652)
- 6-chloro-2,3,4,9-tetrahydro-1H-carbazole-1-carboxamide results in decreased localization of and results in decreased activity of SIRT1 protein (PMID 20370652)
- 6-chloro-2,3,4,9-tetrahydro-1H-carbazole-1-carboxamide inhibits the reaction [Niacin inhibits the reaction [ferric ammonium citrate results in decreased expression of SOD2 protein]] (PMID 38081572)
- 6-chloro-2,3,4,9-tetrahydro-1H-carbazole-1-carboxamide inhibits the reaction [Resveratrol results in increased expression of SOD2] (PMID 23124026)
- 6-chloro-2,3,4,9-tetrahydro-1H-carbazole-1-carboxamide inhibits the reaction [Resveratrol results in decreased expression of TBX6 mRNA] (PMID 29990529)
- 6-chloro-2,3,4,9-tetrahydro-1H-carbazole-1-carboxamide inhibits the reaction [catalpol inhibits the reaction [Lipopolysaccharides results in increased expression of TNF protein]] (PMID 37436358)
- 6-chloro-2,3,4,9-tetrahydro-1H-carbazole-1-carboxamide inhibits the reaction [corynoline inhibits the reaction [Zearalenone results in increased expression of TNF protein]] (PMID 36161741)
- 6-chloro-2,3,4,9-tetrahydro-1H-carbazole-1-carboxamide inhibits the reaction [Resveratrol inhibits the reaction [Doxorubicin results in increased expression of TRIM63 protein]] (PMID 25665036, 26450947)
- 6-chloro-2,3,4,9-tetrahydro-1H-carbazole-1-carboxamide inhibits the reaction [Resveratrol inhibits the reaction [Cisplatin results in increased acetylation of TRP53 protein]] (PMID 21593185)
- 6-chloro-2,3,4,9-tetrahydro-1H-carbazole-1-carboxamide inhibits the reaction [Resveratrol inhibits the reaction [Doxorubicin results in increased expression of TRP53 protein]] (PMID 25665036)
- 6-chloro-2,3,4,9-tetrahydro-1H-carbazole-1-carboxamide promotes the reaction [Antimycin A results in increased acetylation of TRP53 protein] (PMID 24040102)
- pifithrin inhibits the reaction [6-chloro-2,3,4,9-tetrahydro-1H-carbazole-1-carboxamide inhibits the reaction [Resveratrol inhibits the reaction [Cisplatin results in increased acetylation of TRP53 protein]]] (PMID 21593185)
- 6-chloro-2,3,4,9-tetrahydro-1H-carbazole-1-carboxamide inhibits the reaction [perfluorooctane sulfonic acid results in increased expression of UCP2 mRNA] (PMID 33689947)
- 6-chloro-2,3,4,9-tetrahydro-1H-carbazole-1-carboxamide inhibits the reaction [Resveratrol inhibits the reaction [Doxorubicin results in increased expression of USP7 protein]] (PMID 25665036)
- 6-chloro-2,3,4,9-tetrahydro-1H-carbazole-1-carboxamide inhibits the reaction [Resveratrol results in decreased expression of WNT3A mRNA] (PMID 29990529)

Effects on cell and tissue processes:
- 6-chloro-2,3,4,9-tetrahydro-1H-carbazole-1-carboxamide inhibits the reaction [Triiodothyronine results in decreased aerobic respiration], in Adipocytes, Brown, Cells, Cultured (PMID 30209975)
- 6-chloro-2,3,4,9-tetrahydro-1H-carbazole-1-carboxamide inhibits the reaction [Niacin inhibits the reaction [ferric ammonium citrate results in decreased alkaline phosphatase activity]], in Skull, Osteoblasts, Cell Line (PMID 38081572)
- 6-chloro-2,3,4,9-tetrahydro-1H-carbazole-1-carboxamide inhibits the reaction [forsythoside B results in decreased apoptotic process], in Myocardium (PMID 38471628)
- 6-chloro-2,3,4,9-tetrahydro-1H-carbazole-1-carboxamide inhibits the reaction [Resveratrol inhibits the reaction [Doxorubicin results in increased apoptotic process]], in Muscles (PMID 26450947)
- 6-chloro-2,3,4,9-tetrahydro-1H-carbazole-1-carboxamide promotes the reaction [Sodium Fluoride results in increased apoptotic process], in Bone and Bones, Osteoblasts, Cell Line (PMID 30738887)
- 6-chloro-2,3,4,9-tetrahydro-1H-carbazole-1-carboxamide inhibits the reaction [Niacin inhibits the reaction [ferric ammonium citrate results in decreased bone mineralization]], in Skull, Osteoblasts, Cell Line (PMID 38081572)
- 6-chloro-2,3,4,9-tetrahydro-1H-carbazole-1-carboxamide inhibits the reaction [Niacin inhibits the reaction [ferric ammonium citrate results in decreased cellular metabolic process]], in Skull, Osteoblasts, Cell Line (PMID 38081572)
- 6-chloro-2,3,4,9-tetrahydro-1H-carbazole-1-carboxamide inhibits the reaction [catalpol inhibits the reaction [[Lipopolysaccharides affects creatinine metabolic process] which results in increased abundance of Creatinine]], in Serum (PMID 37436358)
- 6-chloro-2,3,4,9-tetrahydro-1H-carbazole-1-carboxamide inhibits the reaction [[Lipopolysaccharides results in increased detection of oxidative stress] which results in increased abundance of Malondialdehyde], in Kidney (PMID 37436358)
- 6-chloro-2,3,4,9-tetrahydro-1H-carbazole-1-carboxamide inhibits the reaction [Niacin inhibits the reaction [[ferric ammonium citrate results in increased detection of oxidative stress] which results in increased abundance of 5-(6'-triphenylphosphoniumhexyl)-5,6-dihydro-6-phenyl-3,8-phenanthridinediammine]], in Skull, Osteoblasts, Cell Line, Mitochondria (PMID 38081572)
- 6-chloro-2,3,4,9-tetrahydro-1H-carbazole-1-carboxamide inhibits the reaction [Niacin inhibits the reaction [[ferric ammonium citrate results in increased detection of oxidative stress] which results in increased abundance of Malondialdehyde]], in Skull, Osteoblasts, Cell Line (PMID 38081572)
- 6-chloro-2,3,4,9-tetrahydro-1H-carbazole-1-carboxamide inhibits the reaction [Niacin inhibits the reaction [[ferric ammonium citrate results in increased detection of oxidative stress] which results in increased abundance of Reactive Oxygen Species]], in Skull, Osteoblasts, Cell Line, Intracellular Space (PMID 38081572)
- 6-chloro-2,3,4,9-tetrahydro-1H-carbazole-1-carboxamide inhibits the reaction [forsythoside B results in decreased lactate dehydrogenase activity], in Myocardium (PMID 38471628)
- 6-chloro-2,3,4,9-tetrahydro-1H-carbazole-1-carboxamide inhibits the reaction [corynoline inhibits the reaction [Zearalenone results in increased L-aspartate:2-oxoglutarate aminotransferase activity]], in Serum (PMID 36161741)
- 6-chloro-2,3,4,9-tetrahydro-1H-carbazole-1-carboxamide inhibits the reaction [corynoline inhibits the reaction [[Zearalenone results in increased lipid oxidation] which results in increased abundance of Malondialdehyde]], in Serum (PMID 36161741)
- 6-chloro-2,3,4,9-tetrahydro-1H-carbazole-1-carboxamide inhibits the reaction [[Taurine results in decreased response to hydrostatic pressure] which results in decreased lipid oxidation], in Heart (PMID 32017914)
- 6-chloro-2,3,4,9-tetrahydro-1H-carbazole-1-carboxamide inhibits the reaction [[[Taurine results in decreased response to hydrostatic pressure] which results in decreased lipid oxidation] which results in decreased abundance of Malondialdehyde], in Heart (PMID 32017914)
- 6-chloro-2,3,4,9-tetrahydro-1H-carbazole-1-carboxamide inhibits the reaction [Niacin inhibits the reaction [[ferric ammonium citrate affects regulation of mitochondrial membrane potential] which results in increased mitochondrial depolarization]], in Skull, Osteoblasts, Cell Line, Mitochondria (PMID 38081572)
- 6-chloro-2,3,4,9-tetrahydro-1H-carbazole-1-carboxamide inhibits the reaction [Niacin inhibits the reaction [ferric ammonium citrate results in increased mitochondrial depolarization]], in Skull, Osteoblasts, Cell Line, Mitochondria (PMID 38081572)
- 6-chloro-2,3,4,9-tetrahydro-1H-carbazole-1-carboxamide inhibits the reaction [Resveratrol inhibits the reaction [manganese chloride results in increased mitochondrial fragmentation involved in apoptotic process]], in Hippocampus, Mitochondria (PMID 34738708)
- 6-chloro-2,3,4,9-tetrahydro-1H-carbazole-1-carboxamide inhibits the reaction [Taurine results in increased NADH oxidation], in Heart (PMID 32017914)
- 6-chloro-2,3,4,9-tetrahydro-1H-carbazole-1-carboxamide results in decreased NADH oxidation, in Heart (PMID 32017914)
- 6-chloro-2,3,4,9-tetrahydro-1H-carbazole-1-carboxamide inhibits the reaction [[Taurine results in decreased response to hydrostatic pressure] which results in increased negative regulation of apoptotic process], in Heart (PMID 32017914)
- 6-chloro-2,3,4,9-tetrahydro-1H-carbazole-1-carboxamide inhibits the reaction [Resveratrol inhibits the reaction [manganese chloride results in increased negative regulation of ATP biosynthetic process]], in Hippocampus (PMID 34738708)
- 6-chloro-2,3,4,9-tetrahydro-1H-carbazole-1-carboxamide inhibits the reaction [[Taurine results in decreased response to hydrostatic pressure] which results in increased negative regulation of collagen biosynthetic process], in Heart (PMID 32017914)
- 6-chloro-2,3,4,9-tetrahydro-1H-carbazole-1-carboxamide inhibits the reaction [Resveratrol inhibits the reaction [manganese chloride results in increased negative regulation of mitochondrion organization]], in Hippocampus, Mitochondria (PMID 34738708)
- 6-chloro-2,3,4,9-tetrahydro-1H-carbazole-1-carboxamide inhibits the reaction [[Taurine results in decreased response to hydrostatic pressure] which results in increased negative regulation of reactive oxygen species biosynthetic process], in Heart (PMID 32017914)
- 6-chloro-2,3,4,9-tetrahydro-1H-carbazole-1-carboxamide inhibits the reaction [Resveratrol inhibits the reaction [Doxorubicin results in increased positive regulation of apoptotic DNA fragmentation]], in Heart (PMID 25665036)
- 6-chloro-2,3,4,9-tetrahydro-1H-carbazole-1-carboxamide inhibits the reaction [Taurine results in decreased positive regulation of cardiac muscle hypertrophy in response to stress], in Heart (PMID 32017914)
- 6-chloro-2,3,4,9-tetrahydro-1H-carbazole-1-carboxamide inhibits the reaction [Resveratrol inhibits the reaction [manganese chloride results in increased positive regulation of hippocampal neuron apoptotic process]], in CA1 Region, Hippocampal (PMID 34738708)
- 6-chloro-2,3,4,9-tetrahydro-1H-carbazole-1-carboxamide inhibits the reaction [perfluorooctane sulfonic acid inhibits the reaction [Glucose results in increased positive regulation of insulin secretion involved in cellular response to glucose stimulus]], in Insulin-Secreting Cells, Cell Line (PMID 33689947)
- 6-chloro-2,3,4,9-tetrahydro-1H-carbazole-1-carboxamide inhibits the reaction [Resveratrol inhibits the reaction [Doxorubicin results in increased positive regulation of proteasomal protein catabolic process]], in Heart (PMID 25665036)
- 6-chloro-2,3,4,9-tetrahydro-1H-carbazole-1-carboxamide inhibits the reaction [Triiodothyronine results in decreased positive regulation of protein deacetylation], in Adipocytes, Brown (PMID 30209975)
- 6-chloro-2,3,4,9-tetrahydro-1H-carbazole-1-carboxamide inhibits the reaction [[Triiodothyronine results in decreased positive regulation of protein deacetylation] which results in decreased acetylation of FOXO1 protein], in Adipocytes, Brown (PMID 30209975)
- 6-chloro-2,3,4,9-tetrahydro-1H-carbazole-1-carboxamide inhibits the reaction [Resveratrol inhibits the reaction [Doxorubicin results in increased positive regulation of protein ubiquitination]], in Heart (PMID 25665036)
- 6-chloro-2,3,4,9-tetrahydro-1H-carbazole-1-carboxamide inhibits the reaction [Resveratrol inhibits the reaction [manganese chloride results in increased positive regulation of reactive oxygen species biosynthetic process]], in Hippocampus, Mitochondria (PMID 34738708)
- 6-chloro-2,3,4,9-tetrahydro-1H-carbazole-1-carboxamide inhibits the reaction [Resveratrol inhibits the reaction [manganese chloride results in increased positive regulation of release of cytochrome c from mitochondria]], in Hippocampus, Mitochondria (PMID 34738708)
- 6-chloro-2,3,4,9-tetrahydro-1H-carbazole-1-carboxamide inhibits the reaction [[Taurine results in decreased response to hydrostatic pressure] which results in increased positive regulation of superoxide dismutase activity], in Heart (PMID 32017914)
- 6-chloro-2,3,4,9-tetrahydro-1H-carbazole-1-carboxamide inhibits the reaction [Resveratrol inhibits the reaction [manganese chloride results in increased protein localization to mitochondrion]], in Hippocampus, Mitochondria (PMID 34738708)
- 6-chloro-2,3,4,9-tetrahydro-1H-carbazole-1-carboxamide inhibits the reaction [Resveratrol inhibits the reaction [[manganese chloride results in increased protein localization to mitochondrion] which affects the localization of DNM1L protein]], in Hippocampus, Mitochondria (PMID 34738708)
- 6-chloro-2,3,4,9-tetrahydro-1H-carbazole-1-carboxamide inhibits the reaction [Resveratrol inhibits the reaction [Doxorubicin results in increased protein ubiquitination]], in Muscles (PMID 26450947)
- 6-chloro-2,3,4,9-tetrahydro-1H-carbazole-1-carboxamide inhibits the reaction [forsythoside B results in decreased pyroptosis], in Myocardium (PMID 38471628)
- 6-chloro-2,3,4,9-tetrahydro-1H-carbazole-1-carboxamide promotes the reaction [Sodium Fluoride results in increased reactive oxygen species biosynthetic process], in Bone and Bones, Osteoblasts, Cell Line, Intracellular Space (PMID 30738887)
- 6-chloro-2,3,4,9-tetrahydro-1H-carbazole-1-carboxamide inhibits the reaction [Taurine results in decreased response to hydrostatic pressure], in Heart (PMID 32017914)
- 6-chloro-2,3,4,9-tetrahydro-1H-carbazole-1-carboxamide inhibits the reaction [[Taurine results in decreased response to hydrostatic pressure] which results in decreased acetylation of TRP53 protein], in Heart (PMID 32017914)
- 6-chloro-2,3,4,9-tetrahydro-1H-carbazole-1-carboxamide inhibits the reaction [[Taurine results in decreased response to hydrostatic pressure] which results in decreased expression of BAX protein], in Heart (PMID 32017914)
- 6-chloro-2,3,4,9-tetrahydro-1H-carbazole-1-carboxamide inhibits the reaction [[Taurine results in decreased response to hydrostatic pressure] which results in decreased expression of CASP3 protein modified form], in Heart (PMID 32017914)
- 6-chloro-2,3,4,9-tetrahydro-1H-carbazole-1-carboxamide inhibits the reaction [[Taurine results in decreased response to hydrostatic pressure] which results in decreased expression of CASP9 protein modified form], in Heart (PMID 32017914)
- 6-chloro-2,3,4,9-tetrahydro-1H-carbazole-1-carboxamide inhibits the reaction [[Taurine results in decreased response to hydrostatic pressure] which results in decreased expression of NPPB mRNA], in Heart (PMID 32017914)
- 6-chloro-2,3,4,9-tetrahydro-1H-carbazole-1-carboxamide inhibits the reaction [[Taurine results in decreased response to hydrostatic pressure] which results in decreased expression of NPPB protein], in Heart (PMID 32017914)
- 6-chloro-2,3,4,9-tetrahydro-1H-carbazole-1-carboxamide inhibits the reaction [[Taurine results in decreased response to hydrostatic pressure] which results in decreased expression of TGFB1 protein], in Heart (PMID 32017914)
- 6-chloro-2,3,4,9-tetrahydro-1H-carbazole-1-carboxamide inhibits the reaction [[Taurine results in decreased response to hydrostatic pressure] which results in increased expression of BCL2 protein], in Heart (PMID 32017914)
- 6-chloro-2,3,4,9-tetrahydro-1H-carbazole-1-carboxamide inhibits the reaction [catalpol inhibits the reaction [Lipopolysaccharides results in decreased superoxide dismutase activity]], in Kidney (PMID 37436358)
- 6-chloro-2,3,4,9-tetrahydro-1H-carbazole-1-carboxamide inhibits the reaction [Niacin inhibits the reaction [ferric ammonium citrate results in decreased superoxide dismutase activity]], in Skull, Osteoblasts, Cell Line (PMID 38081572)
